dimethyldioctadecylammonium
Rattus norvegicus, Comparative Toxicogenomics Database, MeSH C015831

Dimethyldioctadecylammonium affects the expression of mRNA:
- Hmox1 (PMID 22954530)
